eif3ba (ZFIN:ZDB-GENE-030131-2748)
GO-CAM causal activity model. Organism: Danio rerio.

Annotated activities:
- eif3ba acts causally upstream of or within neural crest cell development [mutant phenotype: PMID 23791820]
- eif3ba acts causally upstream of or within heart rudiment development [mutant phenotype: PMID 23791820]